Pathway figure: Multiscale networks identified within neurons contain neuron-specific modules
Paper: Brain Cell Type Specific Gene Expression and Co-expression Network Architectures. Andrew T. McKenzie, et al. Sci Rep. 2018;8:8868. PMC5995803, F8
Text mining of the figure suggests these Homo sapiens genes: ACVR2A, SULT4A1, ARHGEF12, DKK3, KMT2C, SMDT1, CLCC1, MTOR, PDPK1, OSBPL6, NDUFS4, MRPS28, CAPZA2, XPO1, MEGF9, NFIA, CAMK2B, CRIM1, DENND4A, ALDH3A2, MCF2L2, DPM1, NAPB, SNHG30, SNHG3, IFT81, RPL19, ZNF385B, IDH3G, GLMN, NF1, AASDHPPT, HDAC6, PPP1R9A, CTNNAL1, SRP14, LRP11, COX7A2L, IPO5, HLF, SLC2A13, ADCY2, BRD2, EPHA7, TBC1D30, BRD10, FAXC, GGA2, BCL6, CNIH1, FGF13, SH3GLB1, ZNFX1, DNAJC18, USP3, PSMB7, DHX33, DNER, SRSF4, EPHA5, MAP4K5, LINC01278, LDOC1, STAU2, ZRANB2, RBM23, KIF3A, KCTD16, SPTBN4, BAALC, GSK3B, IL6ST, TMEM151A, POLR3E, BICD1, PSMA6, GOLGA7, CMPK1, KPNA6, MRPL22, ASB8, NME4, RPLP0, HECW2, PRKCE, PPP1R12B, GRIK1, EEF1B2, RNF115, CD59, SAT2, PFDN4, NR2F1, RGS7, TMEM128, KIDINS220, RAC1, TMEM130, SYNGR3, HSPA13, C1orf52, NDUFA2, WASF3, SSU72, NFKBIA, RPS6, DIS3L2, ZNF271P, STAG2, USP24, PTBP3, PHF10, BLOC1S2, BMPR2
Text mining of the figure suggests these Mus musculus genes: Acvr2a, Sult4a1, Arhgef12, Dkk3, Kmt2c, Smdt1, mt-Rnr1, Clcc1, Mtor, Pdpk1, Osbpl6, Ndufs4, Mrps28, Capza2, Xpo1, Megf9, Nfia, Camk2b, Crim1, Dennd4a, Aldh3a2, Dpm1, Napb, Snhg3, Ift81, Rpl19, Idh3g, Glmn, Nf1, Aasdhppt, Hdac6, Ppp1r9a, Ctnnal1, Srp14, Lrp11, Cox7a2l, Ipo5, Hlf, Slc2a13, Adcy2, Brd2, Epha7, Tbc1d30, Faxc, Gga2, Bcl6, Cnih1, Fgf13, Sh3glb1, Znfx1, Dnajc18, Usp3, Psmb7, Dhx33, Dner, Srsf4, Epha5, Map4k5, Ldoc1, Stau2, Zranb2, Kif3a, Kctd16, Sptbn4, Baalc, Gsk3b, Il6st, Tmem151a, Polr3e, Bicd1, Psma6, Golga7, Cmpk1, Kpna6, Mrpl22, Asb8, Nme4, Rplp0, Hecw2, Prkce, Ppp1r12b, Grik1, Eef1b2, Rnf115, Sat2, Pfdn4, Nr2f1, Rgs7, Tmem128, Kidins220, Rac1, Tmem130, Syngr3, Hspa13, Ndufa2, Wasf3, Ssu72, Nfkbia, Rps6, Dis3l2, Stag2, Usp24, Ptbp3, Phf10, Bloc1s2, Bmpr2

Caption: Multiscale networks identified within neurons contain neuron-specific modules. (a) Multiscale network modules identified using MEGENA in the Darmanis et al. human neuron-annotated RNA-seq samples. Dots represent genes while lines represent network connections, and dots are colored by their presence in one of several modules. (b) Zoomed-in gene-level network for the genes in Module #57, which is significantly enriched in the GO term “neurotrophin TRK receptor signaling pathway”.
